ccnc (ZFIN:ZDB-GENE-030131-7369)
Organism: Danio rerio
Type: Gene Ontology causal activity model

Annotated activities:
- ccnc acts causally upstream of or within podocyte development [mutant phenotype: PMID 24854274]